Inorganic Ion Transport and Metabolism in an unnamed organism
Subsystem of  (BioModels MODEL2408040001), a genome-scale metabolic model of an unnamed organism. It holds 59 reactions and 67 genes.

1. arsenate reductase, EC 1.20.4.1
   2 mycothiol (reduced) + arsenate -> H2O + mycothiol (oxidized - dimer) + arsenite  (cytoplasm)
   Genes: SCO2206 or SCO6835

2. calcium (Ca+2) transport in/out via proton antiport
   H+ [extracellular] + Calcium [cytoplasm] <-> H+ [cytoplasm] + Calcium [extracellular]
   Genes: SCO1962

3. Cadmium (Cd+2) ABC transporter
   H2O [cytoplasm] + ATP [cytoplasm] + Cadmium [cytoplasm] -> H+ [cytoplasm] + ADP [cytoplasm] + Phosphate [cytoplasm] + Cadmium [extracellular]
   Genes: SCO6460

4. cadmium (Cd+2) transport in/out via proton antiport
   H+ [extracellular] + Cadmium [cytoplasm] <-> H+ [cytoplasm] + Cadmium [extracellular]
   Genes: SCO0776 or SCO1310 or SCO2772 or SCO6751

5. chloride transport out via proton antiport (2:1)
   H+ [cytoplasm] + 2 Chloride [extracellular] -> H+ [extracellular] + 2 Chloride [cytoplasm]
   Genes: SCO5964 or SCO6320

6. iron (III) transport via ABC system, EC 3.6.3.30
   H2O [cytoplasm] + ATP [cytoplasm] + Fe3+ [extracellular] -> H+ [cytoplasm] + ADP [cytoplasm] + Phosphate [cytoplasm] + Fe3+ [cytoplasm]
   Genes: SCO5923 and SCO5924 and SCO5925

7. Hydrogen sulfide oxidation
   2 O2 + Hydrogen sulfide -> 2 H+ + Sulfate  (cytoplasm)
   Genes: none (spontaneous)

8. magnesium (+2) transport in via diffusion
   magnesium [extracellular] -> magnesium [cytoplasm]
   Genes: SCO1667 or SCO5157

9. Magnesium (Mg+2) ABC transporter  (uptake)
   H2O [cytoplasm] + ATP [cytoplasm] + magnesium [extracellular] -> H+ [cytoplasm] + ADP [cytoplasm] + Phosphate [cytoplasm] + magnesium [cytoplasm]
   Genes: SCO2499

10. manganese (Mn+2) transport out via proton antiport
   H+ [extracellular] + Mn2+ [cytoplasm] -> H+ [cytoplasm] + Mn2+ [extracellular]
   Genes: SCO0776 or SCO1310 or SCO2772 or SCO6751

11. molybdate transport via ABC system, EC 3.6.3.29
   H2O [cytoplasm] + ATP [cytoplasm] + Molybdate [extracellular] -> H+ [cytoplasm] + ADP [cytoplasm] + Phosphate [cytoplasm] + Molybdate [cytoplasm]
   Genes: SCO3706 and SCO3705 and SCO3704

12. sodium transport out via proton antiport
   H+ [extracellular] + Sodium [cytoplasm] -> H+ [cytoplasm] + Sodium [extracellular]
   Genes: SCO1962

13. sodium proton antiporter (H:NA is 2)
   2 H+ [extracellular] + Sodium [cytoplasm] -> 2 H+ [cytoplasm] + Sodium [extracellular]
   Genes: SCO0015 or SCO0285 or SCO3564 or SCO7832

14. ammonia reversible transport
   Ammonium [extracellular] <-> Ammonium [cytoplasm]
   Genes: SCO5583 (can also be spontaneous)

15. NO transport (diffusion)
   Nitric oxide [extracellular] <-> Nitric oxide [cytoplasm]
   Genes: none (spontaneous)

16. o2 transport via diffusion
   O2 [extracellular] <-> O2 [cytoplasm]
   Genes: none (spontaneous)

17. phosphate reversible transport via symport
   H+ [extracellular] + Phosphate [extracellular] <-> H+ [cytoplasm] + Phosphate [cytoplasm]
   Genes: SCO4138 or SCO1845

18. phosphate transport via ABC system (uptake)
   H2O [cytoplasm] + ATP [cytoplasm] + Phosphate [extracellular] -> H+ [cytoplasm] + ADP [cytoplasm] + 2 Phosphate [cytoplasm]
   Genes: (SCO4139 and SCO4140 and SCO4141 and SCO4142) or SCO2428 or (SCO6814 and SCO6815 and SCO6816)

19. sulfate transport in via proton symport
   H+ [extracellular] + Sulfate [extracellular] -> H+ [cytoplasm] + Sulfate [cytoplasm]
   Genes: SCO3276

20. sulfate transport via ABC system, EC 3.6.3.25
   H2O [cytoplasm] + ATP [cytoplasm] + Sulfate [extracellular] -> H+ [cytoplasm] + ADP [cytoplasm] + Phosphate [cytoplasm] + Sulfate [cytoplasm]
   Genes: SCO3706 and SCO3705 and SCO3704

21. tungstate transport via ABC system
   H2O [cytoplasm] + ATP [cytoplasm] + tungstate [extracellular] -> H+ [cytoplasm] + ADP [cytoplasm] + Phosphate [cytoplasm] + tungstate [cytoplasm]
   Genes: SCO3706 and SCO3705 and SCO3704

22. cobalt transport in via permease (no H+)
   Co2+ [extracellular] -> Co2+ [cytoplasm]
   Genes: SCO1667 or SCO5157

23. cobalt (Co+2) transport out via proton antiport
   H+ [extracellular] + Co2+ [cytoplasm] -> H+ [cytoplasm] + Co2+ [extracellular]
   Genes: SCO0776 or SCO1310 or SCO2772 or SCO6751

24. ferricoelichelin transport via ABC system
   H2O [cytoplasm] + ATP [cytoplasm] + Ferricoelichelin [extracellular] -> H+ [cytoplasm] + ADP [cytoplasm] + Phosphate [cytoplasm] + Ferricoelichelin [cytoplasm]
   Genes: (SCO0495 and SCO0496 and SCO0497 and SCO0494) or (SCO7398 and SCO7399 and SCO7400)

25. ferricoelichelin reductase
   Flavin adenine dinucleotide reduced + 2 Ferricoelichelin -> 2 H+ + Flavin adenine dinucleotide oxidized + 2 Fe2+ + 2 Coelichelin (unloaded)  (cytoplasm)

26. coelichelin secretion
   H+ [extracellular] + Coelichelin (unloaded) [cytoplasm] -> H+ [cytoplasm] + Coelichelin (unloaded) [extracellular]
   Genes: SCO0491 and SCO0493

27. coelichelin Fe-loading reaction (spontaneaous)
   Coelichelin (unloaded) + Fe3+ -> Ferricoelichelin  (extracellular)
   Genes: none (spontaneous)

28. iron (Fe+2) transport out via proton antiport
   H+ [extracellular] + Fe2+ [cytoplasm] -> H+ [cytoplasm] + Fe2+ [extracellular]
   Genes: SCO0776 or SCO1310 or SCO2772 or SCO6751

29. iron (II) transport in via proton symport
   H+ [extracellular] + Fe2+ [extracellular] -> H+ [cytoplasm] + Fe2+ [cytoplasm]
   Genes: SCO4993

30. ferroxidase, EC 1.16.3.1
   4 H+ + O2 + 4 Fe2+ -> 2 H2O + 4 Fe3+  (cytoplasm)
   Genes: (SCO3439 and SCO3440) and SCO6712

31. ferricoelichelin reductase
   Reduced FMN + 2 Ferricoelichelin -> 2 H+ + 2 Fe2+ + FMN + 2 Coelichelin (unloaded)  (cytoplasm)

32. ferricoelichelin reductase
   Reduced riboflavin + 2 Ferricoelichelin -> 2 H+ + 2 Fe2+ + Riboflavin + 2 Coelichelin (unloaded)  (cytoplasm)

33. Copper (Cu +1) ABC transporter
   H2O [cytoplasm] + ATP [cytoplasm] + Cu+ [cytoplasm] -> H+ [cytoplasm] + ADP [cytoplasm] + Phosphate [cytoplasm] + Cu+ [extracellular]
   Genes: SCO1046 or SCO2731

34. copper transport in via proton antiport
   H+ [cytoplasm] + Cu+ [extracellular] -> H+ [extracellular] + Cu+ [cytoplasm]

35. Cuprous Oxidase (Cu+1)
   4 H+ + O2 + 4 Cu+ -> 2 H2O + 4 Cu2+  (cytoplasm)
   Genes: (SCO3439 and SCO3440) and SCO6712

36. Copper (Cu+2) ABC transporter
   H2O [cytoplasm] + ATP [cytoplasm] + Cu2+ [cytoplasm] -> H+ [cytoplasm] + ADP [cytoplasm] + Phosphate [cytoplasm] + Cu2+ [extracellular]
   Genes: SCO6460

37. copper transport in via permease (no H+)
   Cu2+ [extracellular] -> Cu2+ [cytoplasm]

38. ferrioxamine B transport via ABC system
   H2O [cytoplasm] + ATP [cytoplasm] + Ferrioxamine B [extracellular] -> H+ [cytoplasm] + ADP [cytoplasm] + Phosphate [cytoplasm] + Ferrioxamine B [cytoplasm]
   Genes: (SCO7398 and SCO7399 and SCO7400) or SCO2780

39. ferrioxamine B reductase
   Flavin adenine dinucleotide reduced + 2 Ferrioxamine B -> 2 H+ + Flavin adenine dinucleotide oxidized + 2 Fe2+ + 2 Ferrioxamine B (unloaded)  (cytoplasm)

40. desferrioxamine B secretion
   H+ [extracellular] + Ferrioxamine B (unloaded) [cytoplasm] -> H+ [cytoplasm] + Ferrioxamine B (unloaded) [extracellular]

41. desferrioxamine B Fe-loading reaction (spontaneaous)
   Ferrioxamine B (unloaded) + Fe3+ -> Ferrioxamine B  (extracellular)
   Genes: none (spontaneous)

42. ferrioxamine B reductase
   Reduced FMN + 2 Ferrioxamine B -> 2 H+ + 2 Fe2+ + FMN + 2 Ferrioxamine B (unloaded)  (cytoplasm)

43. ferrioxamine B reductase
   Reduced riboflavin + 2 Ferrioxamine B -> 2 H+ + 2 Fe2+ + Riboflavin + 2 Ferrioxamine B (unloaded)  (cytoplasm)

44. ferrioxamine E transport via ABC system
   H2O [cytoplasm] + ATP [cytoplasm] + Ferrioxamine E [extracellular] -> H+ [cytoplasm] + ADP [cytoplasm] + Phosphate [cytoplasm] + Ferrioxamine E [cytoplasm]
   Genes: SCO2780

45. ferrioxamine E reductase
   Flavin adenine dinucleotide reduced + 2 Ferrioxamine E -> 2 H+ + Flavin adenine dinucleotide oxidized + 2 Fe2+ + 2 Ferrioxamine E (unloaded)  (cytoplasm)

46. desferrioxamine E secretion
   H+ [extracellular] + Ferrioxamine E (unloaded) [cytoplasm] -> H+ [cytoplasm] + Ferrioxamine E (unloaded) [extracellular]

47. desferrioxamine E Fe-loading reaction (spontaneaous)
   Ferrioxamine E (unloaded) + Fe3+ -> Ferrioxamine E  (extracellular)
   Genes: none (spontaneous)

48. ferrioxamine E reductase
   Reduced FMN + 2 Ferrioxamine E -> 2 H+ + 2 Fe2+ + FMN + 2 Ferrioxamine E (unloaded)  (cytoplasm)

49. ferrioxamine E reductase
   Reduced riboflavin + 2 Ferrioxamine E -> 2 H+ + 2 Fe2+ + Riboflavin + 2 Ferrioxamine E (unloaded)  (cytoplasm)

50. Potassium ABC transporter, EC 3.6.3.10, 3.6.3.12
   H2O [cytoplasm] + ATP [cytoplasm] + potassium [extracellular] -> H+ [cytoplasm] + ADP [cytoplasm] + Phosphate [cytoplasm] + potassium [cytoplasm]
   Genes: SCO3716 and SCO3717 and SCO3718

51. potassium transport out via proton antiport
   H+ [extracellular] + potassium [cytoplasm] -> H+ [cytoplasm] + potassium [extracellular]
   Genes: SCO1962

52. potassium transport in via proton symport
   H+ [extracellular] + potassium [extracellular] -> H+ [cytoplasm] + potassium [cytoplasm]
   Genes: SCO3826

53. nickel (+2) transport in via permease (no H+)
   nickel [extracellular] -> nickel [cytoplasm]
   Genes: SCO1667 or SCO5157

54. nickle (Ni+2) transport out via proton antiport
   H+ [extracellular] + nickel [cytoplasm] -> H+ [cytoplasm] + nickel [extracellular]
   Genes: SCO0776 or SCO1310 or SCO2772 or SCO6751

55. nickel transport via ABC system (uptake)
   H2O [cytoplasm] + ATP [cytoplasm] + nickel [extracellular] -> H+ [cytoplasm] + ADP [cytoplasm] + Phosphate [cytoplasm] + nickel [cytoplasm]
   Genes: (SCO6454 and SCO6452 and SCO6453 and SCO6451) or SCO2499

56. nitrite transport in via proton symport, reversible
   H+ [extracellular] + Nitrite [extracellular] <-> H+ [cytoplasm] + Nitrite [cytoplasm]
   Genes: SCO2959 or SCO0213

57. nitrate transport in via nitrite antiport
   Nitrate [extracellular] + Nitrite [cytoplasm] -> Nitrite [extracellular] + Nitrate [cytoplasm]
   Genes: SCO2959 or SCO0213

58. zinc (Zn+2) transport out via proton antiport
   H+ [extracellular] + Zinc [cytoplasm] -> H+ [cytoplasm] + Zinc [extracellular]
   Genes: SCO0776 or SCO1310 or SCO2772 or SCO6751

59. zinc (Zn+2) transport via ABC system, EC 3.6.3.5
   H2O [cytoplasm] + ATP [cytoplasm] + Zinc [extracellular] -> H+ [cytoplasm] + ADP [cytoplasm] + Phosphate [cytoplasm] + Zinc [cytoplasm]
   Genes: (SCO0476 and SCO0475 and SCO0473) or (SCO2506 and SCO2507 and SCO2505)

Genes: SCO2206, SCO6835, SCO1962, SCO6460, SCO0776, SCO1310, SCO2772, SCO6751, SCO5964, SCO6320, SCO1667, SCO5157, SCO0495, SCO0496, SCO0497, SCO0494, SCO7398, SCO7399, SCO7400, SCO0491, SCO0493, SCO1046, SCO2731, SCO3439, SCO3440, SCO6712, SCO4993, SCO5923, SCO5924, SCO5925, SCO2780, SCO3716, SCO3717, SCO3718, SCO3826, SCO2499, SCO3706, SCO3705, SCO3704, SCO0015, SCO0285, SCO3564, SCO7832, SCO5583, SCO6454, SCO6452, SCO6453, SCO6451, SCO2959, SCO0213, SCO4138, SCO1845, SCO4139, SCO4140, SCO4141, SCO4142, SCO2428, SCO6814, SCO6815, SCO6816, SCO3276, SCO0476, SCO0475, SCO0473, SCO2506, SCO2507, SCO2505